EC 1.1.1.82: malate dehydrogenase (NADP+) (BRENDA) (part 2 of 4)
Reaction: (S)-malate + NADP+ = oxaloacetate + NADPH + H+

Inhibitors (-):
- light modulation of the enzyme is also regulated via the chloroplastic NADPH/NADP+ ratio, a high ratio being inhibitory for the modulation reaction; Pisum sativum [Scheibe 1983]
- sensitivity of the light-activation of the enzyme to high light is at least partially due to a competition for electrons with CO2 fixation; Pisum sativum, Spinacia oleracea, Zea mays [Miginiac-Maslow 1990]
- the light activation of the enzyme is decreased by high light intensities only in the presence of CO2, i.e. when there is strong competition for reducing power; Spinacia oleracea [Migniac-Maslow 1988]
- 2-oxoglutarate (5 mM); Cicer arietinum [Gupta 1990]
- ATP (5 mM); Cicer arietinum [Gupta 1990]
- citrate (5 mM); Cicer arietinum [Gupta 1990]
- diethyldicarbonate (inactivation follows pseudo-first-order reaction kinetics, partial protection by NADP+, complete protection in presence of NADP+, 0.25 M hydroxylamine causes total reversal of inhibition); Zea mays [Jawali 1987]
- HgCl2 (activity of the oxidized enzyme in presence of guanidine is unaffected by 0.1 mM HgCl2 in presence of 1 mM EDTA and by 0.005 mM HgCl2 in absence of EDTA, activity of the reduced form of enzyme is completely abolished); Pisum sativum [Scheibe 1985]
- iodoacetamide; Spinacia oleracea [Scheibe 1993]
- isocitrate (5 mM); Cicer arietinum [Gupta 1990]
- KCl (oxidized truncated enzyme); Pisum sativum [Fickenscher 1988]
- malate; Spinacia oleracea [Ferte 1984]
- malate (5 mM); Cicer arietinum [Gupta 1990]
- NADP+; Spinacia oleracea [Ferte 1984]
- NADP+ (5 mM); Cicer arietinum [Gupta 1990]
- NADPH (MDH activity is inhibited by over 200 mM NADPH); Methanothermobacter thermautotrophicus [Takahashi-Iniguez 2016]
- NADPH (substrate inhibition); Spinacia oleracea [Ferte 1984]
- NEM; Pisum sativum, Spinacia oleracea [Scheibe 1993]
- NEM (1 mM, activity of the oxidized enzyme in presence of guanidine is unaffected, activity of the reduced form of enzyme is completely abolished); Pisum sativum [Scheibe 1985]
- oxalate (5 mM); Cicer arietinum [Gupta 1990]
- oxaloacetate; Pisum sativum, Spinacia oleracea, Methanothermobacter thermautotrophicus [Hatch 1969, Takahashi-Iniguez 2016]
- oxaloacetate (2.5 mM); Zea mays [Hatch 1969]
- oxaloacetate (pH 8, substrate inhibition of the reduced truncated enzyme); Pisum sativum [Fickenscher 1988]
- oxaloacetate (substrate inhibition); Spinacia oleracea [Ferte 1984]
- Urea (oxidized truncated enzyme); Pisum sativum [Fickenscher 1988]

KM:
- Michaelis-Menten kinetics; Bacillus subtilis, Thermus thermophilus, Methanothermobacter thermautotrophicus, Pseudomonas putida, Aeropyrum pernix [Takahashi-Iniguez 2016]
- 0.000019 mM for NADP+ (pH and temperature not specified in the publication); Thermus thermophilus, Aeropyrum pernix [Takahashi-Iniguez 2016]
- 0.00012 mM for (S)-malate (pH and temperature not specified in the publication); Thermus thermophilus, Aeropyrum pernix [Takahashi-Iniguez 2016]
- 0.011 mM for NADPH; Cicer arietinum [Gupta 1990]
- 0.0114 mM for NADPH (mutant enzyme D201N); Sorghum sp. [Lemaire 1996]
- 0.014 mM for oxaloacetate (enzyme from intermembrane space); Euglena gracilis [Isegawa 1984]
- 0.0145 mM for (S)-malate; Pisum sativum [Fickenscher 1983]
- 0.017 mM for oxaloacetate (mutant enzyme C23A/C28A/C364A/C376A, oxidized form); Pisum sativum [Riessland 1997]
- 0.018 mM for oxaloacetate; Zea mays [Edwards 1985]
- 0.019 mM for (S)-malate (pH 10.0, 50°C, with cofactor NADP+, recombinant enzyme); Aeropyrum pernix [Kawakami 2009]
- 0.019 mM for NADP+ (pH and temperature not specified in the publication); Aeropyrum pernix [Takahashi-Iniguez 2016]
- 0.019 mM for oxaloacetate (recombinant enzyme cloned from expression vector pJ2PCC2); Sorghum bicolor [Jacquot 1991]
- 0.02 mM for NADPH (pH and temperature not specified in the publication); Methanothermobacter thermautotrophicus [Takahashi-Iniguez 2016]
- 0.02 mM for oxaloacetate (mutant enzyme C23A, reduced form); Pisum sativum [Riessland 1997]
- 0.021 mM for NADPH (mutant enzyme C23A/C28A and C23A/C28A/C376A, oxidized form); Pisum sativum [Riessland 1997]
- 0.021 mM for oxaloacetate (recombinant enzyme cloned from expression vector pJ2PCC1); Sorghum bicolor [Jacquot 1991]
- 0.022 mM for oxaloacetate (mutant enzyme C23A/C28A, reduced form); Pisum sativum [Riessland 1997]
- 0.022 mM for oxaloacetate (mutant enzyme DELTAN); Sorghum sp. [Issakidis 1992]
- 0.023 mM for NADP+ (pH and temperature not specified in the publication); Pseudomonas putida [Takahashi-Iniguez 2016]
- 0.023 mM for NADPH (mutant enzyme C23A/C28A/C206A/C364A, oxidized form); Pisum sativum [Riessland 1997]
- 0.023 mM for NADPH (mutant enzyme D201A); Sorghum sp. [Lemaire 1996]
- 0.024 mM for NADPH; Zea mays [Kagawa 1988]
- 0.024 mM for NADPH (mutant enzyme C23A/C28A, reduced form); Pisum sativum [Riessland 1997]
- 0.024 mM for oxaloacetate (mutant enzyme C23A/C28A/C206A/C376A, oxidized form); Pisum sativum [Riessland 1997]
- 0.025 mM for oxaloacetate (mutant enzyme C23A/C28A/C206A/C364A, oxidized form and mutant DELTAN, lacking the 45 N-terminal residues); Pisum sativum [Riessland 1997]
- 0.026 mM for NADPH (mutant enzyme C23A/C28A/C364A and C23A/C28A/C364A/C376A, oxidized form); Pisum sativum [Riessland 1997]
- 0.027 mM for oxaloacetate (wild-type enzyme, reduced form and mutant enzyme C23A/C28A/C364A, oxidized form); Pisum sativum [Riessland 1997]
- 0.028 mM for NADPH (mutant enzyme C23A/C28A/C206A/C376A, oxidized form); Pisum sativum [Riessland 1997]
- 0.028 mM for NADPH (mutant enzyme C64S/C69S); Sorghum sp. [Issakidis 1992]
- 0.028 mM for NADPH (wild-type enzyme and mutant C28A, reduced enzyme form); Pisum sativum [Riessland 1997]
- 0.028 mM for oxaloacetate (mutant enzyme C23A/C28A/C206A, reduced enzyme form and mutant enzyme C23A/C28A/C376A, oxidized form); Pisum sativum [Riessland 1997]
- 0.029 mM for NADP+; Cicer arietinum [Gupta 1990]
- 0.029 mM for NADPH (mutant enzyme C207A/E387Q, oxidized form); Sorghum sp. [Ruelland 1998]
- 0.029 mM for NADPH (mutant enzyme lacking the N-terminal 45 residues, reduced form); Pisum sativum [Riessland 1997]
- 0.03 mM for NADPH (mutant enzyme C23A, reduced form); Pisum sativum [Riessland 1997]
- 0.03 mM for NADPH (recombinant enzyme cloned from expression vector pJ2PCC1); Sorghum bicolor [Jacquot 1991]
- 0.03 mM for oxaloacetate (pH and temperature not specified in the publication); Methanothermobacter thermautotrophicus [Takahashi-Iniguez 2016]
- 0.031 mM for NADPH (mutant enzyme C29S/C207A/E387Q, oxidized enzyme form); Sorghum sp. [Ruelland 1998]
- 0.033 mM for NADPH (mutant enzyme C23A/C28A/C206A, oxidized form and mutant DELTAN lacking the N-terminal 45 residues, reduced form); Pisum sativum [Riessland 1997]
- 0.035 mM for NADPH (enzyme from intermembrane space); Euglena gracilis [Isegawa 1984]
- 0.035 mM for NADPH (mutant enzyme C29S/C207A/DELTAEV, oxidized form); Sorghum sp. [Ruelland 1998]
- 0.036 mM for NADPH (mutant enzyme C23A/C28A/C206A, reduced form); Pisum sativum [Riessland 1997]
- 0.037 mM for NADPH (mutant C69S); Sorghum sp. [Issakidis 1992]
- 0.037 mM for oxaloacetate (enzyme from mitochondrial matrix); Euglena gracilis [Isegawa 1984]
- 0.037 mM for oxaloacetate (mutant enzyme C64S); Sorghum sp. [Issakidis 1992]
- 0.038 mM for NADPH (mutant enzyme C64S); Sorghum sp. [Issakidis 1992]
- 0.039 mM for NADPH; Pisum sativum [Fickenscher 1983, Riessland 1997]
- 0.039 mM for NADPH (mutant enzyme DELTAN); Sorghum sp. [Issakidis 1992]
- 0.039 mM for NADPH (reduced native enzyme); Pisum sativum [Fickenscher 1988, Scheibe 1985]
- 0.04 mM for oxaloacetate (wild-type enzyme); Sorghum sp. [Lemaire 1996]
- 0.041 mM for oxaloacetate (wild-type enzyme); Sorghum sp. [Issakidis 1992]
- 0.042 mM for NADPH (wild-type enzyme); Sorghum sp. [Issakidis 1992]
- 0.042 mM for oxaloacetate (mutant C69S); Sorghum sp. [Issakidis 1992]
- 0.042 mM for oxaloacetate (reduced truncated enzyme); Pisum sativum [Fickenscher 1988]
- 0.043 mM for NADPH (recombinant enzyme cloned from expression vector pJCPCC2); Sorghum bicolor [Jacquot 1991]
- 0.044 mM for NADPH (mutant enzyme C29S/E387Q, reduced form); Sorghum sp. [Ruelland 1998]
- 0.044 mM for oxaloacetate (mutant enzyme C64S/C69S); Sorghum sp. [Issakidis 1992]
- 0.0446 mM for NADPH (wild-type enzyme); Sorghum sp. [Lemaire 1996]
- 0.045 mM for NADP+; Zea mays [Edwards 1985]
- 0.046 mM for NADPH (mutant enzyme C29S/E387Q, reduced form); Sorghum sp. [Ruelland 1998]
- 0.046 mM for NADPH (oxidized truncated enzyme); Pisum sativum [Fickenscher 1988]
- 0.047 mM for NADPH (mutant enzyme C207A/DELTAEV, oxidized form); Sorghum sp. [Ruelland 1998]
- 0.048 mM for oxaloacetate; Pisum sativum [Fickenscher 1983]
- 0.048 mM for oxaloacetate (reduced native enzyme); Pisum sativum [Fickenscher 1988, Scheibe 1985]
- 0.049 mM for NADPH (mutant enzyme C29S/DELTAEV, oxidized form); Sorghum sp. [Ruelland 1998]
- 0.05 mM for NADPH; Zea mays [Edwards 1985]
- 0.05 mM for oxaloacetate (mutant enzyme C39S/E387Q, reduced form); Sorghum sp. [Ruelland 1998]
- 0.054 mM for oxaloacetate (mutant enzyme C207A/DELTAEV, reduced form); Sorghum sp. [Ruelland 1998]
- 0.056 mM for oxaloacetate (cosubstrate NADPH); Zea mays [Kagawa 1988]
- 0.056 mM for oxaloacetate (mutant enzyme C29S/E387Q, reduced form); Sorghum sp. [Ruelland 1998]
- 0.06 mM for NADPH (mutant enzyme C207A/DELTAEV, and mutant enzyme C29S/C207S/DELTAEV, reduced forms); Sorghum sp. [Ruelland 1998]
- 0.061 mM for oxaloacetate (cosubstrate NADH); Zea mays [Kagawa 1988]
- 0.062 mM for oxaloacetate; Cicer arietinum [Gupta 1990]
- 0.063 mM for NADP+; Pisum sativum [Fickenscher 1983]
- 0.063 mM for NADPH (mutant enzyme C29S/DELTAEV, reduced form); Sorghum sp. [Ruelland 1998]
- 0.066 mM for NADPH (enzyme from mitochondrial matrix); Euglena gracilis [Isegawa 1984]
- 0.066 mM for NADPH (mutant enzyme C29S/C207A/E387Q, reduced form and mutant enzyme C29S/C207A/DELTAEV, reduced form); Sorghum sp. [Ruelland 1998]
- 0.07 mM for oxaloacetate (mutant enzyme C29S/DELTAEV, reduced form); Sorghum sp. [Ruelland 1998]
- 0.073 mM for NADP+ (cosubstrate malate); Zea mays [Kagawa 1988]
- 0.077 mM for oxaloacetate (reduced enzyme, + 200 mM guanidine); Pisum sativum [Scheibe 1985]
- 0.086 mM for oxaloacetate (mutant enzyme C29S/C207A/E387Q, reduced form); Sorghum sp. [Ruelland 1998]
- 0.089 mM for NADPH (reduced truncated enzyme); Pisum sativum [Fickenscher 1988]
- 0.094 mM for oxaloacetate (mutant enzyme C29S/C207A, reduced form); Sorghum sp. [Ruelland 1998]
- 0.095 mM for NADPH (reduced enzyme, + 200 mM guanidine); Pisum sativum [Scheibe 1985]
- 0.105 mM for oxaloacetate (mutant enzyme C23A/C28A/C206A, oxidized form); Pisum sativum [Riessland 1997]
- 0.11 mM for oxaloacetate; Spinacia oleracea [Ferte 1984]
- 0.115 mM for NADPH (mutant enzyme C29S/C207A, reduced form); Sorghum sp. [Ruelland 1998]
- 0.12 mM for (S)-malate (pH 10.0, 50°C, with cofactor NAD+, recombinant enzyme); Aeropyrum pernix [Kawakami 2009]
- 0.13 mM for NADP+ (pH and temperature not specified in the publication); Bacillus subtilis [Takahashi-Iniguez 2016]
- 0.2 mM for (2S,3R)-tartrate (pH 10.0, 50°C, with cofactor NAD+, recombinant enzyme); Aeropyrum pernix [Kawakami 2009]
- 0.22 mM for NADPH (oxidized enzyme, + 250 mM guanidine); Pisum sativum [Scheibe 1985]
- 0.26 mM for (S)-malate (pH and temperature not specified in the publication); Bacillus subtilis [Takahashi-Iniguez 2016]
- 0.32 mM for oxaloacetate (oxidized enzyme, + 250 mM guanidine); Pisum sativum [Scheibe 1985]
- 0.36 mM for NADPH; Spinacia oleracea [Ferte 1984]
- 0.4 mM for (S)-malate (pH and temperature not specified in the publication); Pseudomonas putida [Takahashi-Iniguez 2016]
- 0.447 mM for oxaloacetate (mutant enzyme C207A/DELTAEV, oxidized form); Sorghum sp. [Ruelland 1998]
- 0.472 mM for NADPH (mutant enzyme lacking the N-terminal 45 residues, oxidized form); Pisum sativum [Riessland 1997]
- 0.578 mM for oxaloacetate (mutant enzyme C29S/DELTAEV, oxidized form); Sorghum sp. [Ruelland 1998]
- 0.583 mM for oxaloacetate (mutant enzyme C29S/E387Q, oxidized form); Sorghum sp. [Ruelland 1998]
- 0.8 mM for NAD+ (cosubstrate malate); Zea mays [Kagawa 1988]
- 0.83 mM for NADH (cosubstrate oxaloacetate); Zea mays [Kagawa 1988]
- 0.894 mM for oxaloacetate (mutant enzyme C29S/C207A/E387Q, oxidized form); Sorghum sp. [Ruelland 1998]
- 0.931 mM for oxaloacetate (mutant enzyme C29S/C207A/DELTAEV, oxidized form); Sorghum sp. [Ruelland 1998]
- 1.2 mM for (2S,3S)-tartrate (pH 10.0, 50°C, with cofactor NAD+, recombinant enzyme); Aeropyrum pernix [Kawakami 2009]
- 1.2 mM for oxaloacetate (oxidized truncated enzyme); Pisum sativum [Fickenscher 1988]
- 1.8 mM for oxaloacetate (mutant enzyme D201N); Sorghum sp. [Lemaire 1996]
- 10.2 mM for (S)-malate (mutant enzyme D201N); Sorghum sp. [Lemaire 1996]
- 12 mM for (S)-malate (wild-type enzyme); Sorghum sp. [Lemaire 1996]
- 2 mM for (S)-malate; Cicer arietinum [Gupta 1990]
- 2-3 mM for (2S,3S)-tartrate (pH 10.0, 50°C, with cofactor NADP+, recombinant enzyme); Aeropyrum pernix [Kawakami 2009]
- 24 mM for (S)-malate; Zea mays [Edwards 1985]
- 29 mM for (S)-malate (cosubstrate NAD+); Zea mays [Kagawa 1988]
- 3 mM for oxaloacetate (mutant enzyme D201A); Sorghum sp. [Lemaire 1996]
- 32 mM for (S)-malate (cosubstrate NADP+); Zea mays [Kagawa 1988]
- 5 mM for (S)-malate (mutant enzyme D201A); Sorghum sp. [Lemaire 1996]
- 5.8 mM for (2S,3R)-tartrate (pH 10.0, 50°C, with cofactor NADP+, recombinant enzyme); Aeropyrum pernix [Kawakami 2009]

kcat:
- 0.16 s-1 for (2S,3R)-tartrate (pH 10.0, 50°C, with cofactor NAD+, recombinant enzyme); Aeropyrum pernix [Kawakami 2009]
- 0.2 s-1 for (2S,3R)-tartrate (pH 10.0, 50°C, with cofactor NADP+, recombinant enzyme); Aeropyrum pernix [Kawakami 2009]
- 0.37 s-1 for (2S,3S)-tartrate (pH 10.0, 50°C, with cofactor NAD+, recombinant enzyme); Aeropyrum pernix [Kawakami 2009]
- 0.5 s-1 for (S)-malate (mutant enzyme D201A); Sorghum sp. [Lemaire 1996]
- 0.9 s-1 for (S)-malate (mutant enzyme D201N); Sorghum sp. [Lemaire 1996]
- 1.4 s-1 for (S)-malate (pH 10.0, 50°C, with cofactor NADP+, recombinant enzyme); Aeropyrum pernix [Kawakami 2009]
- 110 s-1 for oxaloacetate (mutant enzyme D201N); Sorghum sp. [Lemaire 1996]
- 130 s-1 for oxaloacetate (mutant enzyme D201A); Sorghum sp. [Lemaire 1996]
- 1520 s-1 for oxaloacetate (wild-type enzyme); Sorghum sp. [Lemaire 1996]
- 2.6 s-1 for (S)-malate (pH 10.0, 50°C, with cofactor NAD+, recombinant enzyme); Aeropyrum pernix [Kawakami 2009]
- 233 s-1 for (S)-malate (wild-type enzyme D201A); Sorghum sp. [Lemaire 1996]
- 4.1 s-1 for (2S,3S)-tartrate (pH 10.0, 50°C, with cofactor NADP+, recombinant enzyme); Aeropyrum pernix [Kawakami 2009]

Specific activity:
- activity of NADP-MDH,PEPcase and PPDK are increased with leaf age after full expansion, reach the peak at around 32 days after emergence, and then fall down significantly; Oryza sativa [Zhang 2007]
- 1.35 µmol/min/mg; Cicer arietinum [Gupta 1990]
- 160 µmol/min/mg; Zea mays [Jacquot 1981]
- 181 µmol/min/mg (enzyme from population Mississippi); Echinochloa crus-galli [Vairinhos 1990]
- 184 µmol/min/mg; Pisum sativum [Fickenscher 1983]
- 211 µmol/min/mg (enzyme from population Quebec); Echinochloa crus-galli [Vairinhos 1990]
- 46 µmol/min/mg; Spinacia oleracea [Ferte 1982]
- 945 µmol/min/mg; Zea mays [Kagawa 1988]

Function:
- evolution (MDH is a ubiquitous enzyme found in prokaryotic and eukaryotic organisms. The enzyme belongs to the superfamily of 2-ketoacid NAD(P)+-dependent dehydrogenases. MDH has diverged into two distinct phylogenetic groups. One group includes cytoplasmic MDH, chloroplast MDH, and MDH from Thermus flavus, the other group includes MDHs that are similar to lactate dehydrogenase (LDH). Structure comparisons, the MDHs are mostly dimeric or tetrameric, overview); Thermus thermophilus [Takahashi-Iniguez 2016]
- evolution (MDH is a ubiquitous enzyme found in prokaryotic and eukaryotic organisms. The enzyme belongs to the superfamily of 2-ketoacid NAD(P)+-dependent dehydrogenases. MDH has diverged into two distinct phylogenetic groups. One group includes cytoplasmic MDH, chloroplast MDH, and MDH from Thermus flavus; the other group includes MDHs that are similar to lactate dehydrogenase (LDH)); Aeropyrum pernix [Takahashi-Iniguez 2016]
- evolution (MDH is a ubiquitous enzyme found in prokaryotic and eukaryotic organisms. The enzyme belongs to the superfamily of 2-ketoacid NAD(P)+-dependent dehydrogenases. MDH has diverged into two distinct phylogenetic groups. One group includes cytoplasmic MDH, chloroplast MDH, and MDH from Thermus flavus; the other group includes MDHs that are similar to lactate dehydrogenase (LDH). Structure comparisons, the MDHs are mostly dimeric or tetrameric, overview); Bacillus subtilis, Methanothermobacter thermautotrophicus, Pseudomonas putida, Methanocaldococcus jannaschii, Aeropyrum pernix [Takahashi-Iniguez 2016]
- malfunction (Arabidopsis thaliana mutants lacking the NADP-malate dehydrogenase lose the reversible inactivation of catalase activity and the increase in H2O2 levels when exposed to high light. The mutants are slightly affected in growth and accumulate higher levels of NADPH in the chloroplast than the wild-type. Catalase activity and H2O2 levels under high light stress in Arabidopsis thaliana knockout mutants deficient for chloroplastic NADP-MDH, overview); Arabidopsis thaliana [Heyno 2014]
- metabolism (the enzyme is involved in the signalling by a H2O2 pulse in high light-stressed plants, overview The malate valve plays a crucial role in transmitting the redox state of the chloroplast to other cell compartments); Arabidopsis thaliana [Heyno 2014]
- physiological function (in illuminated chloroplasts, one mechanism involved in reduction oxidation (redox) homeostasis is the malate-oxaloacetate shuttle. Excess electrons from photosynthetic electron transport in the form of nicotinamide adenine dinucleotide phosphate, reduced are used by NADP+-dependent malate dehydrogenase to reduce oxaloacetate to malate, thus regenerating the electron acceptor NADP+. Since NADP-MDH is a strictly redox-regulated, light-activated enzyme that is inactive in the dark, the malate-oxaloacetate shuttle is in the dark or in nonphotosynthetic tissues proposed to be mediated by the constitutively active plastidial NAD-specific MDH isoform (pdNAD-MDH, EC 1.1.1.37), which is is active under both light and dark conditions. pdNAD-MDH deficiency in miR-mdh-1 can be functionally complemented by expression of a microRNA-insensitive pdNAD-MDH but not NADP-MDH, confirming distinct roles for NAD- and NADP-linked redox homeostasis. NADP-MDH is not crucial for providing electron acceptors in chloroplasts); Arabidopsis thaliana [Beeler 2014]
- physiological function (maize enzyme-overexpressing Arabidopsis thaliana plants are tolerant to salt stress (150 mM NaCl)); Zea mays [Kandoi 2018]
- physiological function (regulation of MDH activity, overview); Bacillus subtilis, Methanothermobacter thermautotrophicus, Pseudomonas putida, Methanocaldococcus jannaschii, Aeropyrum pernix [Takahashi-Iniguez 2016]
- physiological function (the malate valve plays an essential role in the regulation of catalase activity and the accumulation of a H2O2 signal by transmitting the redox state of the chloroplast to other cell compartments); Arabidopsis thaliana [Heyno 2014]
- physiological function (thiol-switch redox regulation of enzyme activity is crucial for maintaining NADPH homeostasis in chloroplasts and plays a crucial role in the optimal growth of plants under short-day or fluctuating light conditions); Arabidopsis thaliana [Yokochi 2021]

Expression:
- transcriptional regulation of mdh gene, overview; Bacillus subtilis, Methanothermobacter thermautotrophicus, Pseudomonas putida, Methanocaldococcus jannaschii, Aeropyrum pernix [Takahashi-Iniguez 2016]
- down-regulated (CAM-performing exhibit a decrease in malate concentration and decay in its diurnal fluctuations as a reaction to Botrytis cinerea infection. This correlates with significant decrease in activities of NADP-dependent malate dehydrogenase isoforms on the 2nd post infection as well as no fluctuations in their activities on the 9th day post infection); Mesembryanthemum crystallinum [Libik-Konieczny 2012]
- up-regulated (biotic stress applied on C3 plants leads to increase in malate concentration during the night and in consequence to induction of isoform NADP-ME3 of NADP-dependent malate dehydrogenase); Mesembryanthemum crystallinum [Libik-Konieczny 2012]

Localisation:
- chloroplast; Spinacia oleracea, Pisum sativum, Zea mays, Sorghum bicolor, Vicia faba, Flaveria bidentis, Sorghum sp., Chlamydomonas reinhardtii, Arabidopsis thaliana [Miginiac-Maslow 1990, Scheibe 1990, Migniac-Maslow 1988, Fickenscher 1988, Krimm 1999, Scheibe 1986a, Edwards 1985, Scheibe 1986b, Ferte 1986, Gotow 1985, Wolosiuk 1977, Scheibe 1983, Ferte 1982, MacPherson 1998, Hatch 1969, Issakidis 1992, Ruelland 1998, Carr 1999, Schepens 2000, Hirasawa 2000, Lemaire 2005, Heyno 2014, Yokochi 2021, Kandoi 2018]
- chloroplast (enzyme is located exclusively in chloroplasts of mesophyll cells); Zea mays [Perrot-Rechenmann 1983]
- chloroplast (immunolocalisation experiments show that NADP-linked malate dehydrogenase is located near both thioredoxins (f and m) in the pea leaf chloroplast); Pisum sativum [Anderson 2008]
- chloroplast (thylakoid membrane); Pisum sativum [Mohamed 1981]
- mitochondrion (in matrix and intermembrane space and slightly in inner membrane); Euglena gracilis [Isegawa 1984]
- plastid; Zea mays [Kandoi 2018]
- protoplast; Arabidopsis thaliana [Heyno 2014]

References:
[Isegawa 1984] Isegawa, Y.; Nakano, Y.; Kitaoka, S. Submitochondrial location and some properties of NAD+- and NADP+-linked malate dehydrogenase in Euglena (1984), Agric. Biol. Chem., 48, 549-552.
[Vairinhos 1990] Vairinhos, F.; Simon, J.P. Purification and molecular forms of NADP+-malate dehydrogenase from two populations of the C4 weed Echinochloa crus-galli (L.) Beauv. (Poaceae) (1990), Plant Sci., 71, 173-177.
[Miginiac-Maslow 1990] Miginiac-Maslow, M.; Decottignies, P.; Jacquot, J.P.; Gadal, P. Regulation of corn leaf NADP-malate dehydrogenase light-activation by the photosynthetic electron flow. Effect of photoinhibition studied in a reconstituted system (1990), Biochim. Biophys. Acta, 1017, 273-279.
[Scheibe 1990] Scheibe, R.; Rudolph, R.; Reng, W.; Jaenicke, R. Structural and catalytic properties of oxidized and reduced chloroplast NADP-malate dehydrogenase upon denaturation and renaturation (1990), Eur. J. Biochem., 189, 581-587.
[Migniac-Maslow 1988] Migniac-Maslow, M.; Cornic, G.; Jacquot, J.P. Effect of high light intensities on oxygen evolution and the light activation of NADP-malate dehydrogenase in intact spinach chloroplasts (1988), Planta, 173, 468-473.
[Fickenscher 1988] Fickenscher, K.; Scheibe, R. Limited proteolysis of inactive tetrameric chloroplast NADP-malate dehydrogenase produces active dimers (1988), Arch. Biochem. Biophys., 260, 771-779.
[Kagawa 1988] Kagawa, T.; Bruno, P.L. NADP-malate dehydrogenase from leaves of Zea mays: purification and physical, chemical, and kinetic properties (1988), Arch. Biochem. Biophys., 260, 674-695.
[Jawali 1987] Jawali, N.; Bhagwat, A.S. Presence of essential histidine residues in NADP-malic enzyme from maize (1987), Phytochemistry, 26, 1859-1862.
[Krimm 1999] Krimm, I.; Goyer, A.; Issakidis-Bourguet, E.; Miginiac-Maslow, M.; Lancelin, J.M. Direct NMR observation of the thioredoxin-mediated reduction of the chloroplast NADP-malate dehydrogenase provides a structural basis for the relief of autoinhibition (1999), J. Biol. Chem., 274, 34539-34542.
[Scheibe 1986a] Scheibe, R.; Wagenpfeil, D.; Fischer, J. NADP-malate dehydrogenase activity during photosynthesis in illuminated spinach chloroplasts (1986), J. Plant Physiol., 124, 103-110.
[Edwards 1985] Edwards, G.E.; Nakamoto, H.; Burnell, J.N.; Hatch, M.D. Pyruvate, Pi dikinase and NADP-malate dehydrogenase in C4 photosynthesis: properties and mechanism of light/dark regulation (1985), Annu. Rev. Plant Physiol., 36, 255-286.
[Scheibe 1986b] Scheibe, R.; Fickenscher, K.; Ashton, A.R. Studies on the mechanism of the reductive activation of NADP-malate dehydrogenase by thioredoxin m and low-molecular-weight thiols (1986), Biochim. Biophys. Acta, 870, 191-197.
[Ferte 1986] Ferte, N.; Jaquot, J.P.; Meunier, J.C. Structural, immunological and kinetic comparisons of NADP-dependent malate dehydrogenases from spinach (C3) and corn (C4) chloroplasts (1986), Eur. J. Biochem., 154, 587-595.
[Gotow 1985] Gotow, K.; Tanaka, K.; Kondo, N.; Kobayashi, K.; Syono, K. Light activation of NADP-malate dehydrogenase in guard cell protoplasts from Vicia faba L. (1985), Plant Physiol., 79, 829-832.
[Ferte 1984] Ferte, N.; Meunier, J.C. Purification of several NADP-dependent malate dehydrogenase isoenzymes from spinach leaves. Kinetic properties (1984), Plant Sci. Lett., 37, 115-121.
[Wolosiuk 1977] Wolosiuk, R.A.; Buchanan, B.B.; Crawford, N.A. Regulation of NADP-malate dehydrogenase by light-actuated ferredoxin/thioredoxin system of chloroplasts (1977), FEBS Lett., 81, 253-258.
[Scheibe 1985] Scheibe, R.; Fickenscher, K. The dark (oxidized) form of the light-activatable NADP-malate dehydrogenase from pea chloroplasts is catalytically active in the presence of guanidine-HCl (1985), FEBS Lett., 180, 317-320.
[Perrot-Rechenmann 1983] Perrot-Rechenmann, C.; Jacquot, J.P.; Gadal, P.; Weeden, N.F.; Cseke, C.; Buchanan, B.B. Localization of NADP-malate dehydrogenase of corn leaves by immunological methods (1983), Plant Sci. Lett., 30, 219-226.
[Scheibe 1983] Scheibe, R.; Jacquot, J.P. NADP regulates the light activation of NADP-dependent malate dehydrogenase (1983), Planta, 157, 548-553.
[Fickenscher 1983] Fickenscher, K.; Scheibe, R. Purification and properties of NADP-dependent malate dehydrogenase from pea leaves (1983), Biochim. Biophys. Acta, 749, 249-254.
[Ferte 1982] Ferte, N.; Meunier, J.C.; Ricard, J.; Buc, J.; Sauve, P. Molecular properties and thioredoxin-mediated activation of spinach chloroplastic NADP-malate dehydrogenase (1982), FEBS Lett., 146, 133-138.
[Jacquot 1981] Jacquot, J.P.P.; Buchanan, B.B.; Martin, F.; Vidal, J. Enzyme regulation in C4 photosynthesis. Purification and properties of thioredoxin-linked NADP-malate dehydrogenase from corn leaves (1981), Plant Physiol., 68, 300-304.
[Mohamed 1981] Mohamed, A.H.; Anderson, L.E. Extraction of chloroplast light effect mediator(s) and reconstitution of light activation of NADP-linked malate dehydrogenase (1981), Arch. Biochem. Biophys., 209, 606-612.
[MacPherson 1998] MacPherson, K.H.; Ashton, A.R.; Carr, P.D.; Trevanion, S.J.; Verger, D.; Ollis, D.L. Crystallization and preliminary crystallographic studies of chloroplast NADP-dependent malate dehydrogenase from Flaveria bidentis (1998), Acta Crystallogr. Sect. D, 54, 654-656.
[Hatch 1969] Hatch, M.D.; Slack, C.R. NADPH-specific malate dehydrogenase and glycerate kinase in leaves and evidence for their location in chloroplasts (1969), Biochem. Biophys. Res. Commun., 34, 589-593.
[Scheibe 1993] Scheibe, R.; Geissler, A.; Rother, T. Analysis of biophysical differences between oxidized and reduced chloroplast NADP-malate dehydrogenase (1993), Arch. Biochem. Biophys., 300, 635-640.
[Riessland 1997] Riessland, R.; Jaenicke, R. Determination of the regulatory disulfide bonds of NADP-dependent malate dehydrogenase from Pisum sativum by site-directed mutagenesis (1997), Biol. Chem., 378, 983-988.
[Gupta 1990] Gupta, V.K.; Singh, R. Properties of NADP+-malate dehydrogenase from immature pod wall of Cicer arietinum (1990), Plant Physiol. Biochem., 28, 671-678.
[Issakidis 1992] Issakidis, E.; Miginiac-Maslow, M.; Decottignies, P.; Jacquot, J.P.; Cretin, C.; Gadal, P. Site-directed mutagenesis reveals the involvement of an additional thioredoxin-dependent regulatory site in the activation of recombinant sorghum leaf NADP-malate dehydrogenase (1992), J. Biol. Chem., 267, 21577-21583.
[Ruelland 1998] Ruelland, E.; Johansson, K.; Decottignies, P.; Djukic, N.; Miginiac-Maslow, M. The autoinhibition of sorghum NADP malate dehydrogenase is mediated by a C-terminal negative charge (1998), J. Biol. Chem., 273, 33482-33488.
[Carr 1999] Carr, P.D.; Verger, D.; Ashton, A.R.; Ollis, D.L. Chloroplast NADP-malate dehydrogenase: structural basis of light-dependent regulation of activity by thiol oxidation and reduction (1999), Structure, 7, 461-475.
[Schepens 2000] Schepens, I.; Decottignies, P.; Ruelland, E.; Johansson, K.; Miginiac-Maslow, M. The dimer contact area of sorghum NADP-malate dehydrogenase: role of aspartate 101 in dimer stability and catalytic activity (2000), FEBS Lett., 471, 240-244.
[Hirasawa 2000] Hirasawa, M.; Ruelland, E.; Schepens, I.; Issakidis-Bourguet, E.; Miginiac-Maslow, M.; Knaff, D.B. Oxidation-reduction properties of the regulatory disulfides of sorghum chloroplast nicotinamide adenine dinucleotide phosphate-malate dehydrogenase (2000), Biochemistry, 39, 3344-3350.
[Jacquot 1991] Jacquot, J.P.; Keryer, E.; Issakidis, E.; Decottignies, P.; Miginiac-Maslow, M.; Schmitter, J.M.; Cretin, C. Properties of recombinant NADP-malate dehydrogenases from Sorghum vulgare leaves expressed in Escherichia coli cells (1991), Eur. J. Biochem., 199, 47-51.
[Lemaire 1996] Lemaire, M.; Miginiac-Maslow, M.; Decottignies, P. The catalytic site of chloroplastic NADP-dependent malate dehydrogenase contains a His/Asp pair (1996), Eur. J. Biochem., 236, 947-952.
[Lemaire 2005] Lemaire, S.D.; Quesada, A.; Merchan, F.; Corral, J.M.; Igeno, M.I.; Keryer, E.; Issakidis-Bourguet, E.; Hirasawa, M.; Knaff, D.B.; Miginiac-Maslow, M. NADP-malate dehydrogenase from unicellular green alga Chlamydomonas reinhardtii. A first step toward redox regulation? (2005), Plant Physiol., 137, 514-521.
[Zhang 2007] Zhang, C.; Chen, L.; Shi, D.; Chen, G.; Lu, C.; Wang, P.; Wang, J.; Chu, H.; Zhou, Q.; Zuo, M.; Sun, L. Characteristics of ribulose-1,5-bisphosphate carboxylase and C4 pathway key enzymes in flag leaves of a super-high-yield hybrid rice and its parents during the reproductive stage (2007), S. Afr. J. Bot., 73, 22-28.
[Anderson 2008] Anderson, L.E.; Fadowole, D.; Reyes, B.A.; Carol, A.A. Distribution of thioredoxins f and m with respect to seven light-activated enzymes and three redox-insensitive proteins in pea leaf chloroplasts (2008), Plant Sci., 174, 432-445.
[Kawakami 2009] Kawakami, R.; Sakuraba, H.; Goda, S.; Tsuge, H.; Ohshima, T. Refolding, characterization and crystal structure of (S)-malate dehydrogenase from the hyperthermophilic archaeon Aeropyrum pernix (2009), Biochim. Biophys. Acta, 1794, 1496-1504.
[Libik-Konieczny 2012] Libik-Konieczny, M.; Surowka, E.; Nosek, M.; Goraj, S.; Miszalski, Z. Pathogen-induced changes in malate content and NADP-dependent malic enzyme activity in C3 or CAM performing Mesembryanthemum crystallinum L. plants (2012), Acta Physiol. Plant., 34, 1471-1477.
[Heyno 2014] Heyno, E.; Innocenti, G.; Lemaire, S.D.; Issakidis-Bourguet, E.; Krieger-Liszkay, A. Putative role of the malate valve enzyme NADP-malate dehydrogenase in H2O2 signalling in Arabidopsis (2014), Philos. Trans. R. Soc. Lond. B Biol. Sci., 369, 20130228.
[Takahashi-Iniguez 2016] Takahashi-Iniguez, T.; Aburto-Rodriguez, N.; Vilchis-Gonzalez, A.; Flores, M. Function, kinetic properties, crystallization, and regulation of microbial malate dehydrogenase (2016), J. Zhejiang Univ. Sci. B, 17, 247-261.
[Beeler 2014] Beeler, S.; Liu, H.C.; Stadler, M.; Schreier, T.; Eicke, S.; Lue, W.L.; Truernit, E.; Zeeman, S.C.; Chen, J.; Koetting, O. Plastidial NAD-dependent malate dehydrogenase is critical for embryo development and heterotrophic metabolism in Arabidopsis (2014), Plant Physiol., 164, 1175-1190.
[Yokochi 2021] Yokochi, Y.; Yoshida, K.; Hahn, F.; Miyagi, A.; Wakabayashi, K.I.; Kawai-Yamada, M.; Weber, A.P.M.; Hisabori, T. Redox regulation of NADP-malate dehydrogenase is vital for land plants under fluctuating light environment (2021), Proc. Natl. Acad. Sci. USA, 118, e2016903118 .
[Kandoi 2018] Kandoi, D.; Mohanty, S.; Tripathy, B.C. Overexpression of plastidic maize NADP-malate dehydrogenase (ZmNADP-MDH) in Arabidopsis thaliana confers tolerance to salt stress (2018), Protoplasma, 255, 547-563 .